SsfM1, O-methyltransferase (MITE MITE0000023; uniprot D6MSX0, genpept ADE34508.1)

Organism: Streptomyces sp. SF2575
Cluster: SF2575 (MIBiG BGC0000269)
Cofactors: SAM

Reaction 1: methylation. O-methylation of tetrycycline intermediate.
  CC1OC(c2ccc3c(c2O)C(=O)C2=C(O)C4(O)C(=O)C(C(N)=O)=C(O)C(O)C4CC2C3(C)O)CC(O)C1O => COC12C(=O)C(C(N)=O)=C(O)C(O)C1CC1C(=C2O)C(=O)c2c(ccc(C3CC(O)C(O)C(C)O3)c2O)C1(C)O [intermediate]
  reaction SMARTS: [#6:1]-[#6:2]1-[#6:38](-[#8:39])-[#6:36](-[#8:37])-[#6:35]-[#6:4](-[#6:5]2:[#6:10](-[#8:11]):[#6:9]3-[#6:12](-[#6:14]4-[#6:31](-[#6:32](-[#8:34])(-[#6:33])-[#6:8]:3:[#6:7]:[#6:6]:2)-[#6:30]-[#6:29]2-[#6:17](-[#6:19](-[#6:21](=[#6:25](-[#6:27]-2-[#8:28])-[#8:26])-[#6:22](=[#8:24])-[#7:23])=[#8:20])(-[#8:18])-[#6:15]=4-[#8:16])=[#8:13])-[#8:3]-1>>[#6]-[#8:18]-[#6:17]12-[#6:19](=[#8:20])-[#6:21](-[#6:22](-[#7:23])=[#8:24])=[#6:25](-[#8:26])-[#6:27](-[#8:28])-[#6:29]-1-[#6:30]-[#6:31]1-[#6:14](-[#6:12](=[#8:13])-[#6:9]3:[#6:8](-[#6:32]-1(-[#6:33])-[#8:34]):[#6:7]:[#6:6]:[#6:5](-[#6:4]1-[#6:35]-[#6:36](-[#8:37])-[#6:38](-[#8:39])-[#6:2](-[#6:1])-[#8:3]-1):[#6:10]:3-[#8:11])=[#6:15]-2-[#8:16]
  evidence: Knock-out studies; doi:10.1002/anie.201205426

References: doi:10.1002/anie.201205426